Acetyl-CoA biosynthesis in Mannheimia succiniciproducens (strain KCTC 0769BP / MBEL55E)

Class: Metabolic intermediate biosynthesis

Sub-pathway: acetyl-CoA from acetate
Step 1 of 2: Acetate kinase, gene ackA (MS0999), UniProt Q65TV4, EC 2.7.2.1
  acetate + ATP = acetyl phosphate + ADP [RHEA:11352]
  Cofactors: Mg(2+), Mn(2+)
  Location: Cytoplasm
  Evidence for the pathway: by sequence model
